RHEA:46924: (R)-2-hydroxyisocaproyl-CoA dehydratase

Enzyme classification: EC 4.2.1.157, (R)-2-hydroxyisocaproyl-CoA dehydratase
Equation: (R)-2-hydroxy-4-methylpentanoyl-CoA = 4-methylpent-2-enoyl-CoA + H2O
Left side:
- (R)-2-hydroxy-4-methylpentanoyl-CoA [(R)-2-hydroxy-4-methylpentanoyl-CoA(4−)]: CHEBI:87119; formula C27H42N7O18P3S, charge -4; SMILES CC(C)C[C@@H](O)C(=O)SCCNC(=O)CCNC(=O)[C@H](O)C(C)(C)COP(=O)([O-])OP(=O)([O-])OC[C@H]1O[C@@H](n2cnc3c(N)ncnc32)[C@H](O)[C@@H]1OP(=O)([O-])[O-]
Right side:
- 4-methylpent-2-enoyl-CoA [4-methylpent-2-enoyl-CoA(4−)]: CHEBI:87120; formula C27H40N7O17P3S, charge -4; SMILES CC(C)C=CC(=O)SCCNC(=O)CCNC(=O)[C@H](O)C(C)(C)COP(=O)([O-])OP(=O)([O-])OC[C@H]1O[C@@H](n2cnc3c(N)ncnc32)[C@H](O)[C@@H]1OP(=O)([O-])[O-]
- H2O [water]: CHEBI:15377; formula H2O, charge 0; SMILES O
Reaction SMILES (left to right): CC(C)C[C@@H](O)C(=O)SCCNC(=O)CCNC(=O)[C@H](O)C(C)(C)COP(=O)([O-])OP(=O)([O-])OC[C@H]1O[C@@H](N2C=NC3=C2N=CN=C3N)[C@H](O)[C@@H]1OP(=O)([O-])[O-]>>CC(C)C=CC(=O)SCCNC(=O)CCNC(=O)[C@H](O)C(C)(C)COP(=O)([O-])OP(=O)([O-])OC[C@H]1O[C@@H](N2C=NC3=C2N=CN=C3N)[C@H](O)[C@@H]1OP(=O)([O-])[O-].[H]O[H]
Status: approved, chemically balanced.
Cross-references: MetaCyc RXN-16247; KEGG R11076

Enzymes curated in Swiss-Prot (2 proteins, 1 organisms):
- Clostridioides difficile (Peptoclostridium difficile): hadC, (R)-2-hydroxyisocaproyl-CoA dehydratase beta subunit (Q5U923; experimental; PMID:15654892); hadB, (R)-2-hydroxyisocaproyl-CoA dehydratase alpha subunit (Q5U924; experimental; PMID:15654892)

Literature: PMID:21366233, PMID:15654892
